IMP biosynthesis via de novo pathway in Thermoanaerobacter sp. (strain X514)

Class: Purine metabolism

Sub-pathway: 5-amino-1-(5-phospho-D-ribosyl)imidazole from N(2)-formyl-N(1)-(5-phospho-D-ribosyl)glycinamide
Step 1 of 2: Phosphoribosylformylglycinamidine synthase subunit PurL, gene purL (Teth514_0521), UniProt B0K3Q4, EC 6.3.5.3
  N(2)-formyl-N(1)-(5-phospho-beta-D-ribosyl)glycinamide + L-glutamine + ATP + H2O = 2-formamido-N(1)-(5-O-phospho-beta-D-ribosyl)acetamidine + L-glutamate + ADP + phosphate + H(+) [RHEA:17129]
  Location: Cytoplasm
  Evidence for the pathway: by sequence model
Step 2 of 2: Phosphoribosylformylglycinamidine cyclo-ligase, gene purM (Teth514_0523), UniProt B0K3Q6, EC 6.3.3.1
  2-formamido-N(1)-(5-O-phospho-beta-D-ribosyl)acetamidine + ATP = 5-amino-1-(5-phospho-beta-D-ribosyl)imidazole + ADP + phosphate + H(+) [RHEA:23032]
  Location: Cytoplasm
  Evidence for the pathway: by sequence model

Sub-pathway: 5-amino-1-(5-phospho-D-ribosyl)imidazole-4-carboxamide from 5-amino-1-(5-phospho-D-ribosyl)imidazole-4-carboxylate
Step 1 of 2: Phosphoribosylaminoimidazole-succinocarboxamide synthase, gene purC (Teth514_0518), UniProt B0K3Q1, EC 6.3.2.6
  5-amino-1-(5-phospho-D-ribosyl)imidazole-4-carboxylate + L-aspartate + ATP = (2S)-2-[5-amino-1-(5-phospho-beta-D-ribosyl)imidazole-4-carboxamido]succinate + ADP + phosphate + 2 H(+) [RHEA:22628]
  Evidence for the pathway: by sequence model

Sub-pathway: 5-formamido-1-(5-phospho-D-ribosyl)imidazole-4-carboxamide from 5-amino-1-(5-phospho-D-ribosyl)imidazole-4-carboxamide (10-formyl THF route)
Step 1 of 1: Bifunctional purine biosynthesis protein PurH, gene purH (Teth514_0525), UniProt B0K3Q8, EC 2.1.2.3, 3.5.4.10
  (6R)-10-formyltetrahydrofolate + 5-amino-1-(5-phospho-beta-D-ribosyl)imidazole-4-carboxamide = 5-formamido-1-(5-phospho-D-ribosyl)imidazole-4-carboxamide + (6S)-5,6,7,8-tetrahydrofolate [RHEA:22192]
  IMP + H2O = 5-formamido-1-(5-phospho-D-ribosyl)imidazole-4-carboxamide [RHEA:18445]
  Evidence for the pathway: by sequence model

Sub-pathway: IMP from 5-formamido-1-(5-phospho-D-ribosyl)imidazole-4-carboxamide
Step 1 of 1: Bifunctional purine biosynthesis protein PurH, gene purH (Teth514_0525), UniProt B0K3Q8, EC 2.1.2.3, 3.5.4.10
  (6R)-10-formyltetrahydrofolate + 5-amino-1-(5-phospho-beta-D-ribosyl)imidazole-4-carboxamide = 5-formamido-1-(5-phospho-D-ribosyl)imidazole-4-carboxamide + (6S)-5,6,7,8-tetrahydrofolate [RHEA:22192]
  IMP + H2O = 5-formamido-1-(5-phospho-D-ribosyl)imidazole-4-carboxamide [RHEA:18445]
  Evidence for the pathway: by sequence model
